Candidate Homo sapiens genes, from OCR of the figure and alias matching: PTS

Caption: Solid arrows indicate the directions of metabolic processes. Dotted arrow shown in the pentose phosphate pathway (purple circle) indicates further reactions down the pathway. Double arrows indicate transports of molecules. Proteins whose names have been striked through indicate that homologs could not be identified among S. pneumonia strains. To correspond to , candidate gene products in our study (SP 0317, SP 0318, SP 0320), the PTS transport system (SP 0321, SP 0323, SP 0324, SP 0325) along with glucuronyl hydrolase (SP 0322), and the hyaluronate lyase (Hyl) protein have been highlighted in orange, pink, and green, respectively. We postulate that SP 0675 functions as a glucose dehydrogenase, catalyzing the conversion of D-glucose to D-gluconate. In S. pneumoniae, KDG can be derived from two sources: mannonate and D-gluconate, via catabolism of hyaluronate (a glycosaminoglycan) and L-idonate, respectively. Catabolism of hyaluronate is initiated by a hyaluronate lyase (Hyl, encoded by SP 0314, located downstream to the kdg region). Hyl cleaves hyaluronate into disaccharides [], which enter bacterial cell via a PTS transport system (encoded by SP 0321, SP 0323, SP 0324, SP 0325, upstream to the kdg region) [, ]. Once inside the cell, the disaccharides are further broken down into monosaccharides (D-glucuronate and N-acetyl-D-glucosamine) through glucuronyl hydrolase (Ugl), encoded by SP 0322 [, ]. It is likely that the monosaccharide D-glucuronate is metabolized to KDG in S. pneumoniae via the enzymatic actions carried out by glucuronate isomerase (UxaC), fructuronate reductase (UxuB) and mannonate dehydratase (UxuA) as described in E. coli [, ]. Although the homolog of E. coli’s UxuB, which catalyzes the conversion of fructuronate to mannonate, could not be identified in S. pneumoniae (with mannitol-1-phosphate 5-dehydrogenase [SP 0397] being the closest homolog, sharing 25% amino acid identity), it is possible that an uncharacterized enzyme or an enzyme with multiple functions could carry out this process. Interestingly, the homologs of UxaC and UxuA of E. coli (which respectively catalyze the conversions of glucuronate to fructuronate and mannonate to KDG) were only identified in the single S. pneumoniae strain, 70585 (their names are respectively SP70585_ 2238 and SP70585_ 2237). In addition to the degradation of hyaluronate, which yields mannonate as a precursor molecule of KDG, metabolism of L-idonate and its subsequent conversion to D-gluconate is an alternative source of KDG in S. pneumoniae. Metabolism of L-idonate to D-gluconate occurs via two enzymatic processes: 1) the conversion of L-idonate to 5KG, carried out by L-idonate 5 dehydrogenase (IdnD) (encoded by SP 0285); and 2) conversion of 5KG to D-gluconate by IdnO (encoded by one of the candidate genes in our study: SP 0320) []. Although it has been shown in other organisms that KDG could be derived from other sources, such as the hexuronate galacturonate and plant pectin [–], these are less likely to be relevant in S. pneumoniae as none of the homologs required for the metabolism of galacturonate and pectin could be identified in S. pneumoniae. Metabolism of KDG to G3P via the Entner-Doudoroff pathway (shown in green) requires the enzymatic actions of KdgK and KdgA, which are respectively encoded by two of the genes in our study: SP 0318 and SP 0317. KdgK and KdgA convert KDG to KDGP and KDGP to G3P and pyruvate, respectively. G3P produced could subsequently enter the latter steps of glycolysis (circled in orange) to yield further pyruvate and phosphoenolpyruvate. Abbreviations in the diagram: Hyl, hyaluronidase; PTS, phosphate transport system; Ugl, glucuronyl hydrolase; UxaC, glucuronate isomerase; UxuB, fructuronate reductase; UxuA, mannonate dehydratase; KDG, 2-keto-3-deoxygluconate; KDGP, 2-keto-3-deoxygluconate 6-phosphate; GAPDH, glyceraldehyde 3-phosphate dehydrogenase; IdnD, L-idonate 5 dehydrogenase; IdnO, 5-keto-D-gluconate-5-reductase; IdnK, D-gluconate kinase; Gad, gluconate dehydratase; Edd, phosphogluconate dehydratase; G-6P, glucose 6-phosphate.
Paper: Deletion of genes involved in the ketogluconate metabolism, Entner-Doudoroff pathway, and glucose dehydrogenase increase local and invasive virulence phenotypes in Streptococcus pneumoniae. Fen Z. Hu, et al. PLoS One. 2019;14(1):e0209688. PMC6324787, F2
Pathway figure: Deletion of genes involved in the ketogluconate metabolism, Entner-Doudoroff pathway, and glucose dehydrogenase increase local and invasive virulence phenotypes in Streptococcus pneumoniae
